PDX1 (SGD:S000003425)
Organism: Saccharomyces cerevisiae S288C
Type: Gene Ontology causal activity model

Annotated activities:
- PDX1 acts in pyruvate decarboxylation to acetyl-CoA [PMID 7947791]
- PDX1 has structural molecule activity [PMID 2007123]
Other statements:
- PDX1 (located in mitochondrion) [PMID 14576278]
- PDX1 (part of pyruvate dehydrogenase complex) [PMID 7947791]